# (Gal)2 (GlcNAc)4 (Man)3 (Neu5Ac)1 (Asn)1
KEGG glycan G00205

[Properties]
* Mass: 1914.7 (Asn)
* Composition: (Gal)2 (GlcNAc)4 (Man)3 (Neu5Ac)1 (Asn)1

[Cross-references]
* CCSD
* GlyTouCan: G07995VK
* JCGGDB: JCGG-STR030440
